Reaction: Acetyl-CoA + Neamine <-> Coenzyme A + N3'-Acetylneamine (SABIO-RK)

Escherichia coli: gentamicin 3'-N-acetyltransferase (EC 2.3.1.60). Source: Substrate specificity and structure-activity relationships of gentamicin acetyltransferase I. The dependence of antibiotic resistance (PMID 681328).
  Acetyl-CoA + Neamine => N3'-Acetylneamine + Coenzyme A; rate law Michaelis-Menten; pH 7.8, 25 °C; concentration(Acetyl-CoA) 6e-05 M, Vmax 1.133e-05 ± 5e-07 katal g^-1, Km(Neamine) 2.2e-06 ± 2e-07 M, kcat/Km(Neamine) 2.9e+05 ± 2e+04 M^-1 s^-1